Text mining of the figure suggests these Homo sapiens genes: WNT1, WNT5A, WNT6, WNT7A, WNT8A, WNT8B, WNT10B, WNT2B, WNT16, WNT2, WNT3, WNT7B, WNT11, WNT9A, WNT9B, WNT4, WNT10A, WNT5B, WNT3A, CLK2, DYRK1A

Caption: Proposed dual mechanism of action of lorecivivint. Inhibition of CLK2 results in dysregulation of transcription and mRNA slicing leading to decreased expression of Wnt target genes and of inflammatory cytokines. Inhibition of DYRK1 reduces SIRT1 and FOXO1 phosphorylation, thereby inhibiting Wnt pathway activation and proinflammatory cascade while also having direct chondroprotective effects. Arrows indicate positive effects, closed lines (red) inhibitory effects
Paper: Review Article: Is Wnt Signaling an Attractive Target for the Treatment of Osteoarthritis?. Rik J. Lories, et al. Rheumatol Ther. 2020 Jun;7(2):259-270. PMC7211213, Fig. 4
Pathway figure: Proposed dual mechanism of action of lorecivivint
